cadmium telluride
Mus musculus, Comparative Toxicogenomics Database, MeSH C028337

Cadmium telluride results in increased expression of mRNA:
- Cyp11a1, Cyp11b2, Cyp17a1, Cyp19a1, Cyp1b1 (PMID 29977739)

Interactions in context:
- [3-Mercaptopropionic Acid co-treated with cadmium telluride] results in increased cleavage of CASP1 protein (PMID 29852215)
- [3-Mercaptopropionic Acid co-treated with cadmium telluride] results in increased expression of CD40 protein (PMID 29852215)
- [3-Mercaptopropionic Acid co-treated with cadmium telluride] results in increased expression of and results in increased secretion of IL1B protein (PMID 29852215)
- [3-Mercaptopropionic Acid co-treated with cadmium telluride] results in increased expression of IL1B mRNA (PMID 29852215)
- [3-Mercaptopropionic Acid co-treated with cadmium telluride] results in increased expression of ITGAM protein (PMID 29852215)
- [3-Mercaptopropionic Acid co-treated with cadmium telluride] results in increased expression of MYD88 protein (PMID 29852215)
- [3-Mercaptopropionic Acid co-treated with cadmium telluride] results in decreased expression of and results in increased phosphorylation of NFKBIA protein (PMID 29852215)
- [3-Mercaptopropionic Acid co-treated with cadmium telluride] results in increased expression of NLRP3 mRNA (PMID 29852215)
- [3-Mercaptopropionic Acid co-treated with cadmium telluride] results in increased expression of NLRP3 protein (PMID 29852215)
- [3-Mercaptopropionic Acid co-treated with cadmium telluride] results in increased expression of PYCARD mRNA (PMID 29852215)
- [3-Mercaptopropionic Acid co-treated with cadmium telluride] results in increased expression of S100A9 mRNA (PMID 29852215)
- [3-Mercaptopropionic Acid co-treated with cadmium telluride] results in increased expression of TLR2 protein (PMID 29852215)
- [3-Mercaptopropionic Acid co-treated with cadmium telluride] results in increased expression of TNF mRNA (PMID 29852215)

Effects on cell and tissue processes:
- [3-Mercaptopropionic Acid co-treated with cadmium telluride] results in increased negative regulation of cell population proliferation, in Microglia, Cell Line, Transformed (PMID 29852215)
- [3-Mercaptopropionic Acid co-treated with cadmium telluride] results in increased positive regulation of microglial cell activation, in Microglia, Cell Line, Transformed (PMID 29852215)
- [3-Mercaptopropionic Acid co-treated with cadmium telluride] results in increased positive regulation of protein import into nucleus, in Microglia, Cell Line, Transformed (PMID 29852215)
- [[3-Mercaptopropionic Acid co-treated with cadmium telluride] results in increased positive regulation of protein import into nucleus] which affects the localization of RELA protein, in Microglia, Cell Line, Transformed (PMID 29852215)
- [3-Mercaptopropionic Acid co-treated with cadmium telluride] results in increased positive regulation of reactive oxygen species biosynthetic process, in Microglia, Cell Line, Transformed (PMID 29852215)
